Relations of Homo sapiens U2SURP in Comparative Toxicogenomics Database, through Pathway Commons
Gene-to-gene relations here were derived automatically, often by joining two papers through a shared chemical. They need not mean that one gene acts on the other.

U2SURP has its state changed by OGA.
U2SURP is affected by (-)-demecolcine [PMID 23649840]; 2,3,7,8-tetrachlorodibenzodioxine [PMID 20106945]; 5-fluorouracil [PMID 16510598]; Bisphenol B [PMID 34186270]; Delta(9)-tetrahydrocannabinol [PMID 16597638]; FR900359 [PMID 37730182]; Nicotine [PMID 16949557]; Vincristine [PMID 23649840]; Yessotoxin [PMID 30679557]; aflatoxin B1 [PMID 21641981]; aristolochic acid A [PMID 33212167]; benzo[a]pyrene diol epoxide I [PMID 19150397, 26238291]; bisphenol A [PMID 25181051, 26364221, 31601247, 33670352, 37567409]; bisphenol F [PMID 34186270]; caffeine [PMID 35688186]; crocidolite asbestos [PMID 29523930]; enzyme inhibitor [PMID 23301498]; ethyl methanesulfonate [PMID 23649840]; formaldehyde [PMID 23649840]; hinokiflavone [PMID 28884683]; indometacin [PMID 16984733]; ivermectin [PMID 32959892]; mercury dichloride [PMID 27188386]; methyl methanesulfonate [PMID 23649840]; methylmercury chloride [PMID 28001369].
U2SURP is affected by methylparaben [PMID 31745603]; paracetamol [PMID 21420995]; ribonucleotide; sunitinib [PMID 31533062]; torkinib [PMID 30679557]; valproic acid [PMID 23179753, 25979313, 27188386, 28001369]; vorinostat [PMID 27188386].